# gpbA

Organism: Dictyostelium discoideum
Source: Gene Ontology annotations (dictyBase)

Targets (2):
- pkgB (P28178), SGK family protein kinase: target of protein kinase regulator activity, direct assay, PMID 26890004
- erkB (Q54QB1), ERK subfamily protein kinase: target of protein kinase regulator activity, mutant phenotype, during or as part of cellular response to cAMP, PMID 8670837; target of protein kinase regulator activity, mutant phenotype, during or as part of response to folic acid, PMID 9295311

Regulator gene: DDB_G0277143, G protein b
